Reaction: Digalactosyl-diacylglycerol(18:1(9Z)/16:3(6Z,9Z,12Z)) + 1,2-Diacyl-sn-glycerol (1-(9Z)-octadecenoyl,2-(9Z)-hexadecenoyl, 18:1(9Z)/16:1(9Z)) = 1,2-Diacyl-3-O-galactosyl-sn-glycerol(18:1(9Z)/16:3(6Z,9Z,12Z)) + Monogalactosyldiacylglycerol (1-(9Z)-octadecenoyl,2-(9Z)-hexadecenoyl, 18:1(9Z)/16:1(9Z))
Not balanced or not checked.
Compounds:
- Digalactosyl-diacylglycerol(18:1(9Z)/16:3(6Z,9Z,12Z)) (MNXM1092842; biggM:dgdg1819Z163n4)
- 1,2-Diacyl-sn-glycerol (1-(9Z)-octadecenoyl,2-(9Z)-hexadecenoyl, 18:1(9Z)/16:1(9Z)) (MNXM147343; biggM:12dgr1819Z1619Z)
- 1,2-Diacyl-3-O-galactosyl-sn-glycerol(18:1(9Z)/16:3(6Z,9Z,12Z)) (MNXM1093375; biggM:mgdg1819Z163n4)
- Monogalactosyldiacylglycerol (1-(9Z)-octadecenoyl,2-(9Z)-hexadecenoyl, 18:1(9Z)/16:1(9Z)) (MNXM147159; biggM:mgdg1819Z1619Z)

The same reaction in each source database:
- BiGG: 1,2-Diacyl-sn-glycerol (1-(9Z)-octadecenoyl,2-(9Z)-hexadecenoyl, 18:1(9Z)/16:1(9Z)) + Digalactosyl-diacylglycerol(18:1(9Z)/16:3(6Z,9Z,12Z)) = Monogalactosyldiacylglycerol (1-(9Z)-octadecenoyl,2-(9Z)-hexadecenoyl, 18:1(9Z)/16:1(9Z)) + 1,2-Diacyl-3-O-galactosyl-sn-glycerol(18:1(9Z)/16:3(6Z,9Z,12Z))

Names: Galactolipid galactosyltransferase(18:1(9Z)/16:3(6Z,9Z,12Z))

Source identifiers: BiGG GGGT_OLE_HDTE_6_h
MetaNetX MNXR157730
